MNXR130097: [protein-PII] uridylyltransferase

Reaction: GTP + [Protein-PII] = diphosphate + Guanyl-[protein-PII]
Not balanced or not checked.
Compounds:
- GTP (MNXM1103553; chebi:37565), C10H12N5O14P3, charge -4, SMILES NC1=NC2=C(N=CN2[C@@H]2O[C@H](COP(=O)([O-])OP(=O)([O-])OP(=O)([O-])[O-])[C@@H](O)[C@H]2O)C(=O)N1
- [Protein-PII] (MNXM96161; keggC:C05250), C10H10N2O3*2, charge 0, SMILES [*]NC(=O)[C@H](CC1=CC=C(O)C=C1)NC([*])=O
- diphosphate (MNXM11; chebi:33019), HO7P2, charge -3, SMILES [H]OP(=O)([O-])OP(=O)([O-])[O-]
- Guanyl-[protein-PII] (MNXM167883; sabiorkM:25880)
EC numbers: 2.7.7.59 ([protein-PII] uridylyltransferase)

The same reaction in each source database:
- SABIO-RK 10845: GTP + [Protein-PII] = Diphosphate + Guanyl-[protein-PII]
